MANEAL (Homo sapiens): relations recorded in Comparative Toxicogenomics Database
Gene-to-gene relations here were derived automatically, often by joining two papers through a shared chemical. They need not mean that one gene acts on the other.

MANEAL has its expression controlled by ESR2 [PMID 20404318]; NOG [PMID 27188386].
MANEAL is affected by 17beta-estradiol [PMID 20404318, 31614463]; 4,4'-sulfonyldiphenol [PMID 27685785]; N(alpha)-methyl-L-tryptophan [PMID 31054353]; afimoxifene [PMID 21233418]; all-trans-retinoic acid [PMID 21934132]; aristolochic acid A [PMID 33212167]; atrazine [PMID 22378314]; calcitriol [PMID 26485663]; copper(II) sulfate [PMID 19549813]; cyclosporin A [PMID 20106945, 25562108]; dorsomorphin [PMID 27188386]; estrogen [PMID 21233418]; fonofos [PMID 22847954]; panobinostat [PMID 26272509, 27188386]; parathion [PMID 22847954]; sunitinib [PMID 31533062]; terbufos [PMID 22847954]; testosterone [PMID 33359661]; tris(2-butoxyethyl) phosphate [PMID 29024780]; urethane [PMID 28818685]; valproic acid [PMID 23179753, 24383497, 24935251, 25979313, 26272509, 27188386 and 1 more].